A drug

## Properties
Formula: C18H24NO4. Br
Exact mass: 397.0889
Mol weight: 398.2915

## Efficacy
Antispasmodic, Muscarinic acetylcholine receptor antagonist

## Diseases
Peptic ulcer

## Pathways of the targets
Neuroactive ligand-receptor interaction (hsa04080)
Cholinergic synapse (hsa04725)
Gastric acid secretion (hsa04971)

## Interactions
Drug interaction

## Class
Neuropsychiatric agent
DG01491  Muscarinic cholinergic receptor antagonist

Name of this drug: Methscopolamine bromide (USP)
KEGG drug D00715
Also called: Hyoscine methobromide (INN); Pamine (TN)

## Classification
USP drug classification > Gastrointestinal Agents > Antispasmodics, Gastrointestinal > Methscopolamine
Drug groups > Neuropsychiatric agent > DG01491  Muscarinic cholinergic receptor antagonist
Target-based classification of drugs > G Protein-coupled receptors > Rhodopsin family > Acetylcholine (muscarinic) > CHRM

## Comment
Toropane derivative
Product: D00715<US>

## Cross-references
CAS: 155-41-9
PubChem: 7847780
ChEBI: 61276 6845
LigandBox: D00715
NIKKAJI: J237.607E
